PhosphatidylethanolamineHpspecific (cpd16115) in ModelSEED biochemistry

BiGG pe_HP

Formed in:
- H+ + PhosphatidylserineHpspecific <=> CO2 + PhosphatidylethanolamineHpspecific (rxn10907, EC 4.1.1.65)
Consumed in:
- CMP + H+ + PhosphatidylethanolamineHpspecific <=> CDPethanolamine + 1-2-DiacylglycerolHpspecific (rxn10980, EC 2.7.8.1)